Data on one enzyme class from the literature (BRENDA)

Substrates and products:
- 1H-pyrrole-2-carbonyl-[Bmp1 peptidyl-carrier protein] + 3 FADH2 + 3 bromide + 3 O2 -> 3,4,5-tribromo-1H-pyrrole-2-carbonyl-[Bmp1 peptidyl-carrier protein] + 3 FAD + 6 H2O; Pseudoalteromonas luteoviolacea [Agarwal 2014]
- 1H-pyrrole-2-carbonyl-[Bmp1 peptidyl-carrier protein] + FADH2 + bromide + O2 -> 5-bromo-1H-pyrrole-2-carbonyl-[Bmp1 peptidyl-carrier protein] + FAD + 2 H2O; Pseudoalteromonas luteoviolacea [Agarwal 2014]
- 4,5-dibromo-1H-pyrrole-2-carbonyl-[Bmp1 peptidyl-carrier protein] + FADH2 + bromide + O2 -> 3,4,5-tribromo-1H-pyrrole-2-carbonyl-[Bmp1 peptidyl-carrier protein] + FAD + 2 H2O; Pseudoalteromonas luteoviolacea [Agarwal 2014]
- 5-bromo-1H-pyrrole-2-carbonyl-[Bmp1 peptidyl-carrier protein] + FADH2 + bromide + O2 -> 4,5-dibromo-1H-pyrrole-2-carbonyl-[Bmp1 peptidyl-carrier protein] + FAD + 2 H2O; Pseudoalteromonas luteoviolacea [Agarwal 2014]

Cofactors:
- FAD; Pseudoalteromonas luteoviolacea [Agarwal 2014]
- NADPH; Pseudoalteromonas luteoviolacea [Agarwal 2014]

Function:
- physiological function (deletion of gene Bmp2 abolishes the production of bromopyrroles. In the presence of Escherichia coli flavin reductase SsuE, NADPH and bromide, Bmp2 catalyzes the bromination of pyrrolyl-S-Bmp1(acyl carrier protein) to mono-, di- and tribromopyrrolyl-S-Bmp1(acyl carrier protein)); Pseudoalteromonas luteoviolacea [Agarwal 2014]

Cloning:
- expression in Escherichia coli; Pseudoalteromonas luteoviolacea [Agarwal 2014]

Enzyme: EC 1.14.19.57: 1H-pyrrole-2-carbonyl-[peptidyl-carrier protein] brominase.
Protein:
- Pseudoalteromonas luteoviolacea, Pseudoalteromonas luteoviolacea 2ta16 [Agarwal 2014]

References:
[Agarwal 2014] Agarwal, V.; El Gamal, A.; Yamanaka, K.; Poth, D.; Kersten, R.; Schorn, M.; Allen, E.; Moore, B. Biosynthesis of polybrominated aromatic organic compounds by marine bacteria (2014), Nat. Chem. Biol., 10, 640-647 .